Role of sortilin in EV biogenesis
A new role under sortilin's belt in cancer. Cornelia M. Wilson, et al. Commun Integr Biol. 2016 Jan-Feb;9(1):e1130192. PMC4802778, F2

Role of sortilin in EV biogenesis. Sortilin is initially synthesized in the constitutive secretory pathway as a precursor encoding a short propeptide sequence. The propeptide is cleaved by pro-protein convertases at the TGN allowing sortilin to enter the secretory pathway (stage 1). There are a number of likely routes that sortilin can be trafficked. Sortilin can be trafficked along a number of possible routes such as trafficking to the plasma membrane through constitutive secretory vesicles (stage 2). Alternatively, sortilin could be anterograde transported from the TGN by itself or with its binding partners to the early endosomes (stage 3). Sortilin present at the cell surface or in the endocytic pathway could be cleaved by disintegrin and metalloproteinase domain-converting protein (ADAM) 10 or ADAM17, and followed by g-secretase (stage 5). Following endoproteolytic cleavage, sortilin could form a heterotrimeric complex with TrkB and EGFR (TES complex) which is internalized through a clathrin-dependent endocytosis process into early endosomes (stage 6). At the plasma membrane, the purple spots represent clathrin associated with vesicles (clathrin-coated vesicles [CCV]) or the bilayered clathrin coats at the endosome. The intraluminal vesicles (ILV) are formed by an invagination event at the membrane of the late endosomes/multivesicular body (MVB). Sortilin may play a role in the recruitment of certain cargo such as its binding partners- TrkB and EGFR, which could be an ESCRT-dependent mechanism. The MVB and its content could be degraded via the lysosome-mediated pathway for degradation or alternatively the MVB are transported to the cell surface were they dock at the plasma membrane requiring Rab27A to release the vesicles into the extracellular space (stage 7). The exosomes carrying the TES complex could be released and taken up in the target cell. The uptake of TES-containing exosomes initiates cellular communication through upregulation of cell signaling events by the induction of cell survival through the EGFR cascade and the angiogenesis process (stage 8).

Automatic matches of the figure's words to Homo sapiens gene names (unchecked): TES, CCV, RAB27A
